Pathway: (2,4-dichlorophenoxy)acetate degradation
Organism: Burkholderia sp. (strain RASC)

Class: Xenobiotic degradation

Member: Alpha-ketoglutarate-dependent 2,4-dichlorophenoxyacetate dioxygenase, gene tfdA, UniProt Q45423, EC 1.14.11.-
  (2,4-dichlorophenoxy)acetate + 2-oxoglutarate + O2 = 2,4-dichlorophenol + glyoxylate + succinate + CO2 [RHEA:48984]
  Cofactors: Fe(2+)
  Regulation: Activated by ascorbate.
  Function: Involved in degradation of the herbicide 2,4-dichlorophenoxyacetic acid (2,4-D). Is also able to degrade 2-methyl-4-chlorophenoxyacetic acid and 3-chlorobenzoic acid.
